MNXR101630: Exchange of 5,10-Methylenetetrahydrofolate

Reaction: (6R)-5,10-methylene-5,6,7,8-tetrahydrofolate (MNXM1102150) [side 1] = (6R)-5,10-methylene-5,6,7,8-tetrahydrofolate (MNXM1102150) [side 2]
Mass and charge balanced. Transport between compartments.
Compounds:
- (6R)-5,10-methylene-5,6,7,8-tetrahydrofolate (MNXM1102150; chebi:15636), C20H21N7O6, charge -2, SMILES NC1=NC2=C(C(=O)N1)N1CN(C3=CC=C(C(=O)N[C@@H](CCC(=O)[O-])C(=O)[O-])C=C3)C[C@H]1CN2

The same reaction in each source database:
- BiGG EX_mlthf_e (Exchange of 5,10-Methylenetetrahydrofolate): 5,10-Methylenetetrahydrofolate [model boundary] = 5,10-Methylenetetrahydrofolate [extracellular]
- BiGG MLTHFte3 (Transport by Folr into Extracellular Space): 5,10-Methylenetetrahydrofolate [cytosol] = 5,10-Methylenetetrahydrofolate [extracellular]
- BiGG MLTHFtm (5,10-Methylenetetrahydrofolate transport from the cytosol to the mitochondria): 5,10-Methylenetetrahydrofolate [mitochondrion] = 5,10-Methylenetetrahydrofolate [cytosol]
- ModelSEED rxn09737 (Transport of 5,10-methylenetetrahydrofolate, mitochondrial; 5,10-Methylenetetrahydrofolate transport, diffusion; Transport of 5,10-methylenetetrahydrofolate; U115): 5-10-Methylenetetrahydrofolate [inside] = 5-10-Methylenetetrahydrofolate [outside]
- ModelSEED rxn39242 (5,10-Methylenetetrahydrofolate Transport; 5,10-MethyleneTHF Trns; 5,10-Methylenetetrahydrofolate transport, diffusion; Transport of 5,10-methylenetetrahydrofolate): 5-10-Methylenetetrahydrofolate [inside] = 5-10-Methylenetetrahydrofolate [outside]
- VMH MLTHFte3: 5,10-Methylenetetrahydrofolate [extracellular] => 5,10-Methylenetetrahydrofolate [cytosol]
- VMH MLTHFtm: 5,10-Methylenetetrahydrofolate [cytosol] => 5,10-Methylenetetrahydrofolate [mitochondrion]
